Compound: Lactucin
KEGG compound C09489

[Properties]
- Formula: C15H16O5
- Exact mass: 276.0998
- Mol weight: 276.28

[Classification]
- Phytochemical compounds > Terpenoids > Sesquiterpenoids (C15) > Guaianolide

[Cross-references]
- CAS: 1891-29-8
- PubChem: 11680
- KNApSAcK: C00003311
- NIKKAJI: J336.202G
